nedd4l.S (NEDD4 like E3 ubiquitin protein ligase S homeolog)
Xenopus laevis, UbiBrowser, known E3 ligase substrates

E3 family: Other

Substrates (1):
- clcn5.L (chloride channel, voltage-sensitive 5 L homeolog): PMID 22199232
